SORBS3: innate immunity interactions
Curated in InnateDB. Organism: Homo sapiens.

- Phosphorylation of SORBS3 by Mapk1 (phosphorylation; SORBS3 as enzyme target, Mapk1 as enzyme). protein kinase assay, PMID 15184391
- SORBS3 physically interacts with Mapk1 (physical interaction). anti tag coimmunoprecipitation, fibroblast cell line, PMID 15184391
- TRIM23 interacts with SORBS3 (physical association). two hybrid, PMID 25416956